Organism: Homo sapiens

Complexes listed under this subunit:
- [this subunit] x2 [PDB; PDB:1nuq, PDB:1nuu, PDB:1nut, PDB:1nup, PDB:1nus, PDB:1nur]

Subunit: NMNAT3